MNXR179095: TRANS-RXNBWI-115653.ce

Reaction: Sugar-alcohols [side 1] = Sugar-alcohols [side 2]
Mass and charge balanced. Transport between compartments.
Compounds:
- Sugar-alcohols (MNXM683069; seedM:cpd29580)

The same reaction in each source database:
- ModelSEED rxn29917 (TRANS-RXNBWI-115653.ce): Sugar-alcohols [outside] = Sugar-alcohols [inside]
